A drug

[Properties]
Formula: C32H45N3O4S
Exact mass: 567.3131
Mol weight: 567.78

[Efficacy]
Antiviral, HIV protease inhibitor

[Targets]
HIV protease

[Pathways of the targets]
Viral genome structure (ko03230)
Viral life cycle - HIV-1 (ko03250)

[Metabolism]
Enzyme: CYP3A4; CYP2C19

[Interactions]
CYP inhibition: CYP3A4

[Class]
Antiviral
DG03107  Anti-HIV agent
DG01647  HIV protease inhibitor
Metabolizing enzyme substrate
DG01639  CYP2C19 substrate
DG01633  CYP3A/CYP3A4 substrate
DG02913  CYP3A4 substrate
Metabolizing enzyme inhibitor
DG02852  CYP3A/CYP3A4 inhibitor
DG01522  CYP3A4 inhibitor

Name of this drug: Nelfinavir (INN)
KEGG drug D08259
Also called: Viracept (TN)

[Classification]
Anatomical Therapeutic Chemical (ATC) classification > J ANTIINFECTIVES FOR SYSTEMIC USE > J05 ANTIVIRALS FOR SYSTEMIC USE > J05A DIRECT ACTING ANTIVIRALS > J05AE Protease inhibitors > J05AE04 Nelfinavir
Drug groups > Antiviral > DG03107  Anti-HIV agent > DG01647  HIV protease inhibitor > DG00655  Nelfinavir
Drug groups > Metabolizing enzyme substrate > DG01639  CYP2C19 substrate > DG00655  Nelfinavir
Drug groups > Metabolizing enzyme substrate > DG01633  CYP3A/CYP3A4 substrate > DG02913  CYP3A4 substrate > DG00655  Nelfinavir
Drug groups > Metabolizing enzyme inhibitor > DG02852  CYP3A/CYP3A4 inhibitor > DG01522  CYP3A4 inhibitor > DG00655  Nelfinavir
Antimicrobials > Antivirals > Polyprotein cleavage inhibitor > HIV protease inhibitor
Drug metabolizing enzymes and transporters [br08309.html] > Drug metabolizing enzymes

[Comment]
Same as: C07257
ATC code: J05AE04
Chemical structure group: DG00655
Product (DG00655): D00899<US>

[Cross-references]
CAS: 159989-64-7
PubChem: 96024947
ChEBI: 7496
PDB-CCD: 1UN[PDBj]
LigandBox: D08259
J-GLOBAL: J709.859F
